MNXR168582: reaction in the MetaNetX namespace

Reaction: a fatty acid + a 1-O-alkyl-sn-glycero-3-phosphate = 1-O-alkyl-2-acyl-sn-glycero-3-phosphate + H2O
Not balanced or not checked.

The same reaction in each source database:
- Rhea 44888: 1-O-alkyl-2-acyl-sn-glycero-3-phosphate + H2O = a 1-O-alkyl-sn-glycero-3-phosphate + a fatty acid + H(+)
